glutaryl-CoA degradation

6 reactions in ModelSEED biochemistry, ordered through shared intermediates.

1. (S)-3-Hydroxybutanoyl-CoA:NAD+ oxidoreductase (rxn01451): NAD + (S)-3-Hydroxybutyryl-CoA <=> NADH + H+ + Acetoacetyl-CoA. EC 1.1.1.211, 1.1.1.35; dG'0 2.1 +/- 1.7 kcal/mol (openTECR)
2. Acetyl-CoA:acetyl-CoA C-acetyltransferase (rxn00178): 2 Acetyl-CoA <=> CoA + Acetoacetyl-CoA. EC 2.3.1.9; dG'0 5.7 +/- 0.6 kcal/mol (openTECR)
3. (S)-3-Hydroxybutanoyl-CoA hydro-lyase (rxn02167): (S)-3-Hydroxybutyryl-CoA <=> H2O + Crotonyl-CoA. EC 4.2.1.-, 4.2.1.17, 4.2.1.55; dG'0 0.8 +/- 0.3 kcal/mol (openTECR)
4. glutaryl-CoA dehydrogenase (rxn19839): Glutaryl-CoA + ETF-Oxidized <=> Glutaconyl-1-CoA + ETF-Reduced. EC 1.3.8.-
5. Glutaconyl-1-CoA carboxy-lyase (rxn02169): H+ + Glutaconyl-1-CoA => CO2 + Crotonyl-CoA. EC 4.1.1.70, 7.2.4.e
6. unnamed reaction (rxn43338): CoA => 2 Acetyl-CoA

Classes: Toluene Degradation; L-tryptophan Degradation; ; Carboxylate Degradation; Proteinogenic Amino Acid Degradation; Amino Acid Degradation; Generation of Precursor Metabolite and Energy; Aromatic Compound Degradation; Degradation/Utilization/Assimilation

Contained in: crotonate fermentation (to acetate and cyclohexane carboxylate); L-tryptophan degradation III (eukaryotic); benzoate fermentation (to acetate and cyclohexane carboxylate); toluene degradation VI (anaerobic)